Organisms with evidence: Arabidopsis thaliana
Source: PlantCyc 17.0

Steps:
1. 2-cis-abscisate + a reduced [NADPH-hemoprotein reductase] + dioxygen => 9'-hydroxyabscisate + an oxidized [NADPH-hemoprotein reductase] + H2O (EC 1.14.14)
   enzyme: abscisic acid 9'-hydroxylase [Arabidopsis thaliana], encoded by CYP707A2 (AT2G29090); evidence: PMID 16543410, 15064374, 15044947, 21414645. Note: The Arabidopsis thaliana gene CYP707A2 was recombinantly expressed in both insect cells using a baculovirus system and yeast. In the case of the yeast expression system, the enzyme encoded by the gene, a cytochrome P450 oxidoreductase, was shown to catalyze the hydroxylation of (+)-ABA but not its enantiomer (-)-ABA. Interestingly, the catalytic activity could not be detected in the insect cell microsomal preparations. The authors of this study postulated that the failure to catalyze the reaction might be the result of the instability of the CYP707A2 protein whose spectral analysis only detected the inactive form with the 420-nm Soret absorption peak. Several lines of evidence indicate that CYP707A2 also produces neophaseate via 9'-hydroxyabscisate from 2-cis-abscisate as an side-product, hence exhibits abscisic acid 9'-hydroxylase activity. First, the amount of neophaseate is severely reduced in a ΔCYP707a1a3 double mutant which also shows a dramatic reduction of phaseic acid. Furthermore, CYP707A2 is inhibited by the P450 inhibitor uniconazole-P which prevents both the generation of phaseic acid and neophaseate but both are not affected by another P450 inhibitor tebuconazole which is specific for 14α-demethylases. Finally, in vitro assays with CYP707A2 heterologously expressed in yeast demonstrated the conversion of 2-cis-abscisate to neophaseate via 9'-hydroxyabscisate in addition to its abscisic acid 8'-hydroxylation activity.
   enzyme: abscisic acid 9'-hydroxylase [Arabidopsis thaliana], encoded by CYP707A1 (AT4G19230); evidence: PMID 15044947, 15064374, 16543410. Note: The Arabidopsis thaliana gene CYP707A1 was recombinantly expressed in both insect cells using a baculovirus system and yeast. In both cases, the activity of the enzyme was studied using microsomal preparations. The enzyme was shown to catalyze the hydroxylation of (+)-ABA but not its enantiomer (-)-ABA [PMID 15064374, 15044947]. The expression of CYP707A1 in Arabidopsis plants was shown to be stimulated by application of ABA. The CYP707A1 protein is an NADPH-dependent P450 oxidoreductase. Mutation of the highly conserved cysteine residue (Cys411Ala) in the motif 'PFGNGTHSCPG' led to the complete abolition of the production of PA. Note: in the yeast expression system, the direct product of the P450 oxidation reaction, 8'-hydroxy-ABA, was not detected; the product of the reaction is phaseic acid, the product of the spontaneous cyclization of 8'-hydroxy-ABA).
   enzyme: abscisic acid 9'-hydroxylase [Arabidopsis thaliana], encoded by CYP707A4 (AT3G19270); evidence: PMID 15044947, 15064374. Note: The Arabidopsis thaliana gene CYP707A4 was recombinantly expressed in both insect cells using a baculovirus system and yeast. In both cases, the activity of the enzyme was studied using microsomal preparations. The enzyme was shown to catalyze the hydroxylation of (+)-ABA but not its enantiomer (-)-ABA [PMID 15064374, 15044947].
   enzyme: abscisic acid 9'-hydroxylase [Arabidopsis thaliana], encoded by CYP707A3 (AT5G45340); evidence: PMID 15044947, 15064374. Note: The Arabidopsis thaliana gene CYP707A3 was recombinantly expressed in both insect cells using a baculovirus system and yeast. In both cases, the activity of the enzyme was studied using microsomal preparations. The enzyme was shown to catalyze the hydroxylation of (+)-ABA but not its enantiomer (-)-ABA [PMID 15064374, 15044947]. The expression of CYP707A3 in Arabidopsis plants was shown to be stimulated by application of ABA, gibberellic acid or brassinolide. The CYP707A3 protein is an NADPH-dependent P450 oxidoreductase. CYP707A3 was shown to catalyze the 8'-hydroxylation of ABA, but not the isomarization of 8-OH-ABA to PA. Note: in the yeast expression system, the direct product of the P450 oxidation reaction, 8'-hydroxy-ABA, was not detected; the product of the reaction is phaseic acid, the product of the spontaneous cyclization of 8'-hydroxy-ABA).
2. 9'-hydroxyabscisate => neophaseate (spontaneous)

Genes (4): CYP707A2, CYP707A1, CYP707A4, CYP707A3

The pathway described above is: abscisic acid degradation to neophaseic acid

Identifier: PWY-7640
Pathway class: Abscisic Acid Degradation
Linked pathways: 2-cis-abscisate -> abscisic acid biosynthesis
Expected taxonomic range: Viridiplantae
References: PMID 18823922, 21976481, 22669585, 22304971, 16669782, 15862093, 19782241, 14671016, 21414645

Summary:
Phytohormones such as 2-cis-abscisate (ABA) are instrumental in plant growth and developmental processes and adaptive responses to alterations of endogenous conditions and environmental stimuli. For instance, 2-cis-abscisate controls seed dormancy and germination, regulates enzyme activities in fatty acid accumulation [PMID 18823922], triggers signaling pathways [PMID 21976481], affects the onset of ripening, and adjusts to various stresses such as dehydration and cold [PMID 22669585, 22304971]. Of utmost importance for controlling all those activities is the homeostasis of 2-cis-abscisate which is maintained by a fine-tuned network of anabolic and catabolic processes [PMID 16669782, 15862093]. The central anabolic sequence generating 2-cis-abscisate is the de novo biosynthesis of 2-cis-abscisate (see abscisic acid biosynthesis) whereas several routes exist that can degrade 2-cis-abscisate. The major catabolic pathway for 2-cis-abscisate has been considered to be the 8'-hydroxylation pathway (see phaseic acid biosynthesis which generates the inactive ABA-derivatives phaseic acid and dihydroxyphaseic acid [PMID 15862093]. In addition, the 7'-hydroxylated, i.e. 7'-hydroxyabscisate (see 7'-hydroxyabscisate biosynthesis and 9'-hydroxylated metabolites (this pathway) also produce inactive ABA-derivatives. In contrast to the former catabolic pathways which irreversibly remove active ABA from the equilibrium of the cell, the abscisic acid glucose ester metabolism pathway retains a metabolite, i.e. β-D-glucopyranosyl abscisate which can be readily converted back to 2-cis-abscisate. The neophaseic acid biosynthesis produces the spontaneously cyclized neophaseate from 9'-hydroxyabscisate [PMID 14671016], the former being an ABA derivative which has been found in a varieties of plants such as Nicotiana tabacum [PMID 19782241], Hordeum vulgare [PMID 22669585], Brassica napus [PMID 18823922], Arabidopsis thaliana [PMID 21976481] and also in fruits of Citrus sinensis and Solanum lycopersicum [PMID 14671016]. It has been demonstrated that the genes encoding for abscisic acid 8'-hydroxylases (CYP707A1, CYP707A2, CYP707A3, CYP707A4) are also able to catalyze the 9'-hydroxylation of 2-cis-abscisate as a side-reaction indicating another flexibility in the regulation of the cellular concentration of 2-cis-abscisate [PMID 21414645].
